Candidate Homo sapiens genes, from OCR of the figure and alias matching: DGKA, FADD, REG3A, RPS4X, DGAT1

Caption: Engineering of E. coli cells for the production of TAG rich in MCFA. Glycolytic pathway, fatty acid biosynthesis II pathway (FASII), fatty acid degradation pathway (β-oxidation), and the reconstructed acyl-CoA-dependent Kennedy pathway are shown in different background colours. Heterologous proteins are highlighted in red. LD lipid droplet, PAP phosphatidic acid phosphatase, MCFAs medium-chain fatty acids, TE acyl-ACP thioesterase, ACS acyl-CoA synthetase, WS/DGAT wax ester synthase/acyl-Coenzyme A:diacylglycerol acyltransferase, AccABCD acetyl-CoA carboxyltransferase, FabA 3-hydroxydecanoyl-ACP dehydrase, FabB 3-ketoacyl-ACP synthase I, FabD malonyl-CoA-ACP transacylase, FabF 3-ketoacyl-ACP synthase II, FabG 3-oxo-acyl-ACP reductase, FabH 3-ketoacyl-ACP synthase III, FabI enoyl-ACP reductase, TesA acyl-CoA thioesterase I, FadA 3-ketoacyl-CoA thiolase, FadB dodecenoyl-CoA delta-isomerase, FadD fatty acyl-CoA synthetase, FadE acyl-CoA dehydrogenase, GlpF glycerol MIP channel, GlpK glycerol kinase, PlsB glycerol-3-phosphate acyltransferase, PlsC 1-acylglycerol-3-phosphate O-acyltransferase, PgpB phosphatidylglycerophosphatase B, DgkA diacylglycerol kinase
Paper: Stepwise metabolic engineering of Escherichia coli to produce triacylglycerol rich in medium-chain fatty acids. Lin Xu, et al. Biotechnol Biofuels. 2018;11:177. PMC6016142, F1
Pathway figure: Engineering of E
